Organism: Diaporthe amygdali (Fusicoccum amygdali)

Member: O-acetyltransferase PaAT-1, gene PaAT-1, UniProt L0MXJ3, EC 2.3.1.-
  Location: Membrane; Multi-pass membrane protein
  Function: O-acetyltransferase; part of the 2 gene clusters that mediate the biosynthesis of fusicoccins, diterpene glucosides that display phytohormone-like activity and function as potent activators of plasma membrane H(+)-ATPases in plants by modifying 14-3-3 proteins and cause the plant disease constriction canker (PubMed:22870285). The first step in the pathway is performed by the fusicoccadiene synthase PaFS that possesses both prenyl transferase and terpene cyclase activity, converting isopentenyl diphosphate and dimethylallyl diphosphate into geranylgeranyl diphosphate (GGDP) and successively converting GGDP into fusicocca-2,10(14)-diene, a precursor for fusicoccin H (PubMed:17360612). The second step is the oxidation at the C-8 position by the cytochrome P450 monooxygenase PaP450-2 to yield fusicocca-2,10(14)-diene-8-beta-ol (PubMed:22870285). The cytochrome P450 monooxygenase PaP450-1 then catalyzes the hydroxylation at the C-16 position to produce fusicocca-2,10(14)-diene-8-beta,16-diol (PubMed:22870285). The dioxygenase fc-dox then catalyzes the 16-oxydation of fusicocca-2,10(14)-diene-8-beta,16-diol to yield an aldehyde (8-beta-hydroxyfusicocca-1,10(14)-dien-16-al) (PubMed:21299202, PubMed:22870285). The short-chain dehydrogenase/reductase fc-sdr catalyzes the reduction of the aldehyde to yield fusicocca-1,10(14)-diene-8-beta,16-diol (PubMed:21299202, PubMed:22870285). The next step is the hydroxylation at C-9 performed by the cytochrome P450 monooxygenase PaP450-3 that leads to fusicoccin H aglycon which is glycosylated to fusicoccin H by the O-glycosyltransferase PaGT (PubMed:22870285). Hydroxylation at C-12 by the cytochrome P450 monooxygenase PaP450-4 leads then to the production of fusicoccin Q and is followed by methylation by the O-methyltransferase PaMT to yield fusicoccin P (PubMed:22870285). Fusicoccin P is further converted to fusicoccin J via prenylation by the O-glucose prenyltransferase PaPT (PubMed:22287087). Cytochrome P450 monooxygenase PaP450-5 then performs hydroxylation at C-19 to yield dideacetyl-fusicoccin A which is acetylated to 3'-O-deacetyl-fusicoccin A by the O-acetyltransferase PaAT-2 (PubMed:22870285). Finally, a another acetylation by the O-acetyltransferase PaAT-1 yields fusicoccin A (PubMed:22870285).
  Evidence for the pathway: experimental (PMID:22870285)
Member: O-acetyltransferase PaAT-2, gene PaAT-2, UniProt L0MZK4, EC 2.3.1.-
  Function: O-acetyltransferase; part of the 2 gene clusters that mediate the biosynthesis of fusicoccins, diterpene glucosides that display phytohormone-like activity and function as potent activators of plasma membrane H(+)-ATPases in plants by modifying 14-3-3 proteins and cause the plant disease constriction canker (PubMed:22870285). The first step in the pathway is performed by the fusicoccadiene synthase PaFS that possesses both prenyl transferase and terpene cyclase activity, converting isopentenyl diphosphate and dimethylallyl diphosphate into geranylgeranyl diphosphate (GGDP) and successively converting GGDP into fusicocca-2,10(14)-diene, a precursor for fusicoccin H (PubMed:17360612). The second step is the oxidation at the C-8 position by the cytochrome P450 monooxygenase PaP450-2 to yield fusicocca-2,10(14)-diene-8-beta-ol (PubMed:22870285). The cytochrome P450 monooxygenase PaP450-1 then catalyzes the hydroxylation at the C-16 position to produce fusicocca-2,10(14)-diene-8-beta,16-diol (PubMed:22870285). The dioxygenase fc-dox then catalyzes the 16-oxydation of fusicocca-2,10(14)-diene-8-beta,16-diol to yield an aldehyde (8-beta-hydroxyfusicocca-1,10(14)-dien-16-al) (PubMed:21299202, PubMed:22870285). The short-chain dehydrogenase/reductase fc-sdr catalyzes the reduction of the aldehyde to yield fusicocca-1,10(14)-diene-8-beta,16-diol (PubMed:21299202, PubMed:22870285). The next step is the hydroxylation at C-9 performed by the cytochrome P450 monooxygenase PaP450-3 that leads to fusicoccin H aglycon which is glycosylated to fusicoccin H by the O-glycosyltransferase PaGT (PubMed:22870285). Hydroxylation at C-12 by the cytochrome P450 monooxygenase PaP450-4 leads then to the production of fusicoccin Q and is followed by methylation by the O-methyltransferase PaMT to yield fusicoccin P (PubMed:22870285). Fusicoccin P is further converted to fusicoccin J via prenylation by the O-glucose prenyltransferase PaPT (PubMed:22287087). Cytochrome P450 monooxygenase PaP450-5 then performs hydroxylation at C-19 to yield dideacetyl-fusicoccin A which is acetylated to 3'-O-deacetyl-fusicoccin A by the O-acetyltransferase PaAT-2 (PubMed:22870285). Finally, a another acetylation by the O-acetyltransferase PaAT-1 yields fusicoccin A (PubMed:22870285).
  Evidence for the pathway: experimental (PMID:22870285)
Member: Fusicoccadiene synthase, gene PaFS, UniProt A2PZA5, EC 4.2.3.43, 2.5.1.29
  geranylgeranyl diphosphate = fusicocca-2,10(14)-diene + diphosphate [RHEA:26245] PMID:17360612, PMID:26734760, PMID:34108468, PMID:39365814
  isopentenyl diphosphate + (2E,6E)-farnesyl diphosphate = (2E,6E,10E)-geranylgeranyl diphosphate + diphosphate [RHEA:17653] PMID:17360612, PMID:26734760, PMID:34108468, PMID:39365814
  Cofactors: Mg(2+)
  Function: Multifunctional diterpene synthase; part of the 2 gene clusters that mediate the biosynthesis of fusicoccins, diterpene glucosides that display phytohormone-like activity and function as potent activators of plasma membrane H(+)-ATPases in plants by modifying 14-3-3 proteins and cause the plant disease constriction canker (PubMed:17360612, PubMed:26734760). The first step in the pathway is performed by the fusicoccadiene synthase PaFS that possesses both prenyl transferase and terpene cyclase activity, converting isopentenyl diphosphate and dimethylallyl diphosphate into geranylgeranyl diphosphate (GGDP) and successively converting GGDP into fusicocca-2,10(14)-diene, a precursor for fusicoccin H (PubMed:17360612, PubMed:26734760, PubMed:34108468, PubMed:39365814). Fusicoccadiene synthase is an allosteric enzyme for GGPP cyclization that generates 64% fusicoccadiene, 9% delta-araneosene, and one additional unidentified diterpene product, when incubated with GGPP (PubMed:26734760, PubMed:34108468, PubMed:39365814). In the absence of isopentenyl diphosphate (IPP), PaFS can also solvolyze the shorter chain geranyl diphosphate (GPP) and farnesyl diphosphate (FPP) as alternative substrates to yield predominantly acyclic products. FPP is converted to farnesol (60.5%), nerolidol (14.0%), and farnesene (14.0%), while GPP is converted to a mixture of geraniol (59.5%) and linalool (35.0%) (PubMed:26734760). The second step is the oxidation at the C-8 position by the cytochrome P450 monooxygenase PaP450-2 to yield fusicocca-2,10(14)-diene-8-beta-ol (PubMed:22870285). The cytochrome P450 monooxygenase PaP450-1 then catalyzes the hydroxylation at the C-16 position to produce fusicocca-2,10(14)-diene-8-beta,16-diol (PubMed:22870285). The dioxygenase fc-dox then catalyzes the 16-oxydation of fusicocca-2,10(14)-diene-8-beta,16-diol to yield an aldehyde (8-beta-hydroxyfusicocca-1,10(14)-dien-16-al) (PubMed:21299202, PubMed:22870285). The short-chain dehydrogenase/reductase fc-sdr catalyzes the reduction of the aldehyde to yield fusicocca-1,10(14)-diene-8-beta,16-diol (PubMed:21299202, PubMed:22870285). The next step is the hydroxylation at C-9 performed by the cytochrome P450 monooxygenase PaP450-3 that leads to fusicoccin H aglycon which is glycosylated to fusicoccin H by the O-glycosyltransferase PAGT (PubMed:22870285). Hydroxylation at C-12 by the cytochrome P450 monooxygenase PaP450-4 leads then to the production of fusicoccin Q and is followed by methylation by the O-methyltransferase PAMT to yield fusicoccin P (PubMed:22870285). Fusicoccin P is further converted to fusicoccin J via prenylation by the O-glucose prenyltransferase PaPT (PubMed:22287087). Cytochrome P450 monooxygenase PaP450-5 then performs hydroxylation at C-19 to yield dideacetyl-fusicoccin A which is acetylated to 3'-O-deacetyl-fusicoccin A by the O-acetyltransferase PaAT-2 (PubMed:22870285). Finally, a another acetylation by the O-acetyltransferase PaAT-1 yields fusicoccin A (PubMed:22870285).
  Evidence for the pathway: experimental (PMID:17360612, PMID:26734760)
Member: O-glycosyltransferase PaGT, gene PaGT, UniProt L0MZK0, EC 2.4.1.-
  Function: O-glycosyltransferase; part of the 2 gene clusters that mediate the biosynthesis of fusicoccins, diterpene glucosides that display phytohormone-like activity and function as potent activators of plasma membrane H(+)-ATPases in plants by modifying 14-3-3 proteins and cause the plant disease constriction canker (PubMed:22870285). The first step in the pathway is performed by the fusicoccadiene synthase PaFS that possesses both prenyl transferase and terpene cyclase activity, converting isopentenyl diphosphate and dimethylallyl diphosphate into geranylgeranyl diphosphate (GGDP) and successively converting GGDP into fusicocca-2,10(14)-diene, a precursor for fusicoccin H (PubMed:17360612). The second step is the oxidation at the C-8 position by the cytochrome P450 monooxygenase PaP450-2 to yield fusicocca-2,10(14)-diene-8-beta-ol (PubMed:22870285). The cytochrome P450 monooxygenase PaP450-1 then catalyzes the hydroxylation at the C-16 position to produce fusicocca-2,10(14)-diene-8-beta,16-diol (PubMed:22870285). The dioxygenase fc-dox then catalyzes the 16-oxydation of fusicocca-2,10(14)-diene-8-beta,16-diol to yield an aldehyde (8-beta-hydroxyfusicocca-1,10(14)-dien-16-al) (PubMed:21299202, PubMed:22870285). The short-chain dehydrogenase/reductase fc-sdr catalyzes the reduction of the aldehyde to yield fusicocca-1,10(14)-diene-8-beta,16-diol (PubMed:21299202, PubMed:22870285). The next step is the hydroxylation at C-9 performed by the cytochrome P450 monooxygenase PaP450-3 that leads to fusicoccin H aglycon which is glycosylated to fusicoccin H by the O-glycosyltransferase PaGT (PubMed:22870285). Hydroxylation at C-12 by the cytochrome P450 monooxygenase PaP450-4 leads then to the production of fusicoccin Q and is followed by methylation by the O-methyltransferase PaMT to yield fusicoccin P (PubMed:22870285). Fusicoccin P is further converted to fusicoccin J via prenylation by the O-glucose prenyltransferase PaPT (PubMed:22287087). Cytochrome P450 monooxygenase PaP450-5 then performs hydroxylation at C-19 to yield dideacetyl-fusicoccin A which is acetylated to 3'-O-deacetyl-fusicoccin A by the O-acetyltransferase PaAT-2 (PubMed:22870285). Finally, a another acetylation by the O-acetyltransferase PaAT-1 yields fusicoccin A (PubMed:22870285).
  Evidence for the pathway: experimental (PMID:22870285)
Member: O-methyltransferase PaMT, gene PaMT, UniProt L0MXX3, EC 2.1.1.-
  Cofactors: S-adenosyl-L-methionine
  Function: O-methyltransferase; part of the 2 gene clusters that mediate the biosynthesis of fusicoccins, diterpene glucosides that display phytohormone-like activity and function as potent activators of plasma membrane H(+)-ATPases in plants by modifying 14-3-3 proteins and cause the plant disease constriction canker (PubMed:22870285). The first step in the pathway is performed by the fusicoccadiene synthase PaFS that possesses both prenyl transferase and terpene cyclase activity, converting isopentenyl diphosphate and dimethylallyl diphosphate into geranylgeranyl diphosphate (GGDP) and successively converting GGDP into fusicocca-2,10(14)-diene, a precursor for fusicoccin H (PubMed:17360612). The second step is the oxidation at the C-8 position by the cytochrome P450 monooxygenase PaP450-2 to yield fusicocca-2,10(14)-diene-8-beta-ol (PubMed:22870285). The cytochrome P450 monooxygenase PaP450-1 then catalyzes the hydroxylation at the C-16 position to produce fusicocca-2,10(14)-diene-8-beta,16-diol (PubMed:22870285). The dioxygenase fc-dox then catalyzes the 16-oxydation of fusicocca-2,10(14)-diene-8-beta,16-diol to yield an aldehyde (8-beta-hydroxyfusicocca-1,10(14)-dien-16-al) (PubMed:21299202, PubMed:22870285). The short-chain dehydrogenase/reductase fc-sdr catalyzes the reduction of the aldehyde to yield fusicocca-1,10(14)-diene-8-beta,16-diol (PubMed:21299202, PubMed:22870285). The next step is the hydroxylation at C-9 performed by the cytochrome P450 monooxygenase PaP450-3 that leads to fusicoccin H aglycon which is glycosylated to fusicoccin H by the O-glycosyltransferase PaGT (PubMed:22870285). Hydroxylation at C-12 by the cytochrome P450 monooxygenase PaP450-4 leads then to the production of fusicoccin Q and is followed by methylation by the O-methyltransferase PaMT to yield fusicoccin P (PubMed:22870285). Fusicoccin P is further converted to fusicoccin J via prenylation by the O-glucose prenyltransferase PaPT (PubMed:22287087). Cytochrome P450 monooxygenase PaP450-5 then performs hydroxylation at C-19 to yield dideacetyl-fusicoccin A which is acetylated to 3'-O-deacetyl-fusicoccin A by the O-acetyltransferase PaAT-2 (PubMed:22870285). Finally, a another acetylation by the O-acetyltransferase PaAT-1 yields fusicoccin A (PubMed:22870285).
  Evidence for the pathway: experimental (PMID:22870285)
Member: Fusicoccadiene 8-ol C-16-hydroxylase, gene PaP450-1, UniProt L0MXJ1, EC 1.1.1.-
  Cofactors: heme
  Location: Membrane; Single-pass membrane protein
  Function: Cytochrome P450 monooxygenase; part of the 2 gene clusters that mediate the biosynthesis of fusicoccins, diterpene glucosides that display phytohormone-like activity and function as potent activators of plasma membrane H(+)-ATPases in plants by modifying 14-3-3 proteins and cause the plant disease constriction canker (PubMed:22870285). The first step in the pathway is performed by the fusicoccadiene synthase PaFS that possesses both prenyl transferase and terpene cyclase activity, converting isopentenyl diphosphate and dimethylallyl diphosphate into geranylgeranyl diphosphate (GGDP) and successively converting GGDP into fusicocca-2,10(14)-diene, a precursor for fusicoccin H (PubMed:17360612). The second step is the oxidation at the C-8 position by the cytochrome P450 monooxygenase PaP450-2 to yield fusicocca-2,10(14)-diene-8-beta-ol (PubMed:22870285). The cytochrome P450 monooxygenase PaP450-1 then catalyzes the hydroxylation at the C-16 position to produce fusicocca-2,10(14)-diene-8-beta,16-diol (PubMed:22870285). The dioxygenase fc-dox then catalyzes the 16-oxydation of fusicocca-2,10(14)-diene-8-beta,16-diol to yield an aldehyde (8-beta-hydroxyfusicocca-1,10(14)-dien-16-al) (PubMed:21299202, PubMed:22870285). The short-chain dehydrogenase/reductase fc-sdr catalyzes the reduction of the aldehyde to yield fusicocca-1,10(14)-diene-8-beta,16-diol (PubMed:21299202, PubMed:22870285). The next step is the hydroxylation at C-9 performed by the cytochrome P450 monooxygenase PaP450-3 that leads to fusicoccin H aglycon which is glycosylated to fusicoccin H by the O-glycosyltransferase PaGT (PubMed:22870285). Hydroxylation at C-12 by the cytochrome P450 monooxygenase PaP450-4 leads then to the production of fusicoccin Q and is followed by methylation by the O-methyltransferase PaMT to yield fusicoccin P (PubMed:22870285). Fusicoccin P is further converted to fusicoccin J via prenylation by the O-glucose prenyltransferase PaPT (PubMed:22287087). Cytochrome P450 monooxygenase PaP450-5 then performs hydroxylation at C-19 to yield dideacetyl-fusicoccin A which is acetylated to 3'-O-deacetyl-fusicoccin A by the O-acetyltransferase PaAT-2 (PubMed:22870285). Finally, a another acetylation by the O-acetyltransferase PaAT-1 yields fusicoccin A (PubMed:22870285).
  Evidence for the pathway: experimental (PMID:22870285)
Member: Fusicoccadiene C-8 hydroxylase, gene PaP450-2, UniProt L0N063, EC 1.-.-.-
  Cofactors: heme
  Location: Membrane; Single-pass membrane protein
  Function: Cytochrome P450 monooxygenase; part of the 2 gene clusters that mediate the biosynthesis of fusicoccins, diterpene glucosides that display phytohormone-like activity and function as potent activators of plasma membrane H(+)-ATPases in plants by modifying 14-3-3 proteins and cause the plant disease constriction canker (PubMed:22870285). The first step in the pathway is performed by the fusicoccadiene synthase PaFS that possesses both prenyl transferase and terpene cyclase activity, converting isopentenyl diphosphate and dimethylallyl diphosphate into geranylgeranyl diphosphate (GGDP) and successively converting GGDP into fusicocca-2,10(14)-diene, a precursor for fusicoccin H (PubMed:17360612). The second step is the oxidation at the C-8 position by the cytochrome P450 monooxygenase PaP450-2 to yield fusicocca-2,10(14)-diene-8-beta-ol (PubMed:22870285). The cytochrome P450 monooxygenase PaP450-1 then catalyzes the hydroxylation at the C-16 position to produce fusicocca-2,10(14)-diene-8-beta,16-diol (PubMed:22870285). The dioxygenase fc-dox then catalyzes the 16-oxydation of fusicocca-2,10(14)-diene-8-beta,16-diol to yield an aldehyde (8-beta-hydroxyfusicocca-1,10(14)-dien-16-al) (PubMed:21299202, PubMed:22870285). The short-chain dehydrogenase/reductase fc-sdr catalyzes the reduction of the aldehyde to yield fusicocca-1,10(14)-diene-8-beta,16-diol (PubMed:21299202, PubMed:22870285). The next step is the hydroxylation at C-9 performed by the cytochrome P450 monooxygenase PaP450-3 that leads to fusicoccin H aglycon which is glycosylated to fusicoccin H by the O-glycosyltransferase PaGT (PubMed:22870285). Hydroxylation at C-12 by the cytochrome P450 monooxygenase PaP450-4 leads then to the production of fusicoccin Q and is followed by methylation by the O-methyltransferase PaMT to yield fusicoccin P (PubMed:22870285). Fusicoccin P is further converted to fusicoccin J via prenylation by the O-glucose prenyltransferase PaPT (PubMed:22287087). Cytochrome P450 monooxygenase PaP450-5 then performs hydroxylation at C-19 to yield dideacetyl-fusicoccin A which is acetylated to 3'-O-deacetyl-fusicoccin A by the O-acetyltransferase PaAT-2 (PubMed:22870285). Finally, a another acetylation by the O-acetyltransferase PaAT-1 yields fusicoccin A (PubMed:22870285).
  Evidence for the pathway: experimental (PMID:22870285)
Member: Fusicocca-1,10(14)-diene-8beta,16-diol C-9 hydroxylase, gene PaP450-3, UniProt L0MYS5, EC 1.-.-.-
  Cofactors: heme
  Location: Membrane; Single-pass membrane protein
  Function: Cytochrome P450 monooxygenase; part of the 2 gene clusters that mediate the biosynthesis of fusicoccins, diterpene glucosides that display phytohormone-like activity and function as potent activators of plasma membrane H(+)-ATPases in plants by modifying 14-3-3 proteins and cause the plant disease constriction canker (PubMed:22870285). The first step in the pathway is performed by the fusicoccadiene synthase PaFS that possesses both prenyl transferase and terpene cyclase activity, converting isopentenyl diphosphate and dimethylallyl diphosphate into geranylgeranyl diphosphate (GGDP) and successively converting GGDP into fusicocca-2,10(14)-diene, a precursor for fusicoccin H (PubMed:17360612). The second step is the oxidation at the C-8 position by the cytochrome P450 monooxygenase PaP450-2 to yield fusicocca-2,10(14)-diene-8-beta-ol (PubMed:22870285). The cytochrome P450 monooxygenase PaP450-1 then catalyzes the hydroxylation at the C-16 position to produce fusicocca-2,10(14)-diene-8-beta,16-diol (PubMed:22870285). The dioxygenase fc-dox then catalyzes the 16-oxydation of fusicocca-2,10(14)-diene-8-beta,16-diol to yield an aldehyde (8-beta-hydroxyfusicocca-1,10(14)-dien-16-al) (PubMed:21299202, PubMed:22870285). The short-chain dehydrogenase/reductase fc-sdr catalyzes the reduction of the aldehyde to yield fusicocca-1,10(14)-diene-8-beta,16-diol (PubMed:21299202, PubMed:22870285). The next step is the hydroxylation at C-9 performed by the cytochrome P450 monooxygenase PaP450-3 that leads to fusicoccin H aglycon which is glycosylated to fusicoccin H by the O-glycosyltransferase PaGT (PubMed:22870285). Hydroxylation at C-12 by the cytochrome P450 monooxygenase PaP450-4 leads then to the production of fusicoccin Q and is followed by methylation by the O-methyltransferase PaMT to yield fusicoccin P (PubMed:22870285). Fusicoccin P is further converted to fusicoccin J via prenylation by the O-glucose prenyltransferase PaPT (PubMed:22287087). Cytochrome P450 monooxygenase PaP450-5 then performs hydroxylation at C-19 to yield dideacetyl-fusicoccin A which is acetylated to 3'-O-deacetyl-fusicoccin A by the O-acetyltransferase PaAT-2 (PubMed:22870285). Finally, a another acetylation by the O-acetyltransferase PaAT-1 yields fusicoccin A (PubMed:22870285).
  Evidence for the pathway: experimental (PMID:22870285)
Member: Fusicoccin H C-9 hydroxylase, gene PaP450-4, UniProt L0N065, EC 1.-.-.-
  Cofactors: heme
  Location: Membrane; Single-pass membrane protein
  Function: Cytochrome P450 monooxygenase; part of the 2 gene clusters that mediate the biosynthesis of fusicoccins, diterpene glucosides that display phytohormone-like activity and function as potent activators of plasma membrane H(+)-ATPases in plants by modifying 14-3-3 proteins and cause the plant disease constriction canker (PubMed:22870285). The first step in the pathway is performed by the fusicoccadiene synthase PaFS that possesses both prenyl transferase and terpene cyclase activity, converting isopentenyl diphosphate and dimethylallyl diphosphate into geranylgeranyl diphosphate (GGDP) and successively converting GGDP into fusicocca-2,10(14)-diene, a precursor for fusicoccin H (PubMed:17360612). The second step is the oxidation at the C-8 position by the cytochrome P450 monooxygenase PaP450-2 to yield fusicocca-2,10(14)-diene-8-beta-ol (PubMed:22870285). The cytochrome P450 monooxygenase PaP450-1 then catalyzes the hydroxylation at the C-16 position to produce fusicocca-2,10(14)-diene-8-beta,16-diol (PubMed:22870285). The dioxygenase fc-dox then catalyzes the 16-oxydation of fusicocca-2,10(14)-diene-8-beta,16-diol to yield an aldehyde (8-beta-hydroxyfusicocca-1,10(14)-dien-16-al) (PubMed:21299202, PubMed:22870285). The short-chain dehydrogenase/reductase fc-sdr catalyzes the reduction of the aldehyde to yield fusicocca-1,10(14)-diene-8-beta,16-diol (PubMed:21299202, PubMed:22870285). The next step is the hydroxylation at C-9 performed by the cytochrome P450 monooxygenase PaP450-3 that leads to fusicoccin H aglycon which is glycosylated to fusicoccin H by the O-glycosyltransferase PaGT (PubMed:22870285). Hydroxylation at C-12 by the cytochrome P450 monooxygenase PaP450-4 leads then to the production of fusicoccin Q and is followed by methylation by the O-methyltransferase PaMT to yield fusicoccin P (PubMed:22870285). Fusicoccin P is further converted to fusicoccin J via prenylation by the O-glucose prenyltransferase PaPT (PubMed:22287087). Cytochrome P450 monooxygenase PaP450-5 then performs hydroxylation at C-19 to yield dideacetyl-fusicoccin A which is acetylated to 3'-O-deacetyl-fusicoccin A by the O-acetyltransferase PaAT-2 (PubMed:22870285). Finally, a another acetylation by the O-acetyltransferase PaAT-1 yields fusicoccin A (PubMed:22870285).
  Evidence for the pathway: experimental (PMID:22870285)
Member: Dideacetyl fusicoccin A C-19 hydroxylase, gene PaP450-5, UniProt L0MYS8, EC 1.-.-.-
  Cofactors: heme
  Location: Membrane; Single-pass membrane protein
  Function: Cytochrome P450 monooxygenase; part of the 2 gene clusters that mediate the biosynthesis of fusicoccins, diterpene glucosides that display phytohormone-like activity and function as potent activators of plasma membrane H(+)-ATPases in plants by modifying 14-3-3 proteins and cause the plant disease constriction canker (PubMed:22870285). The first step in the pathway is performed by the fusicoccadiene synthase PaFS that possesses both prenyl transferase and terpene cyclase activity, converting isopentenyl diphosphate and dimethylallyl diphosphate into geranylgeranyl diphosphate (GGDP) and successively converting GGDP into fusicocca-2,10(14)-diene, a precursor for fusicoccin H (PubMed:17360612). The second step is the oxidation at the C-8 position by the cytochrome P450 monooxygenase PaP450-2 to yield fusicocca-2,10(14)-diene-8-beta-ol (PubMed:22870285). The cytochrome P450 monooxygenase PaP450-1 then catalyzes the hydroxylation at the C-16 position to produce fusicocca-2,10(14)-diene-8-beta,16-diol (PubMed:22870285). The dioxygenase fc-dox then catalyzes the 16-oxydation of fusicocca-2,10(14)-diene-8-beta,16-diol to yield an aldehyde (8-beta-hydroxyfusicocca-1,10(14)-dien-16-al) (PubMed:21299202, PubMed:22870285). The short-chain dehydrogenase/reductase fc-sdr catalyzes the reduction of the aldehyde to yield fusicocca-1,10(14)-diene-8-beta,16-diol (PubMed:21299202, PubMed:22870285). The next step is the hydroxylation at C-9 performed by the cytochrome P450 monooxygenase PaP450-3 that leads to fusicoccin H aglycon which is glycosylated to fusicoccin H by the O-glycosyltransferase PaGT (PubMed:22870285). Hydroxylation at C-12 by the cytochrome P450 monooxygenase PaP450-4 leads then to the production of fusicoccin Q and is followed by methylation by the O-methyltransferase PaMT to yield fusicoccin P (PubMed:22870285). Fusicoccin P is further converted to fusicoccin J via prenylation by the O-glucose prenyltransferase PaPT (PubMed:22287087). Cytochrome P450 monooxygenase PaP450-5 then performs hydroxylation at C-19 to yield dideacetyl-fusicoccin A which is acetylated to 3'-O-deacetyl-fusicoccin A by the O-acetyltransferase PaAT-2 (PubMed:22870285). Finally, a another acetylation by the O-acetyltransferase PaAT-1 yields fusicoccin A (PubMed:22870285).
  Evidence for the pathway: experimental (PMID:22870285)
Member: O-glucose prenyltransferase PaPT, gene PaPT, UniProt H7CE84, EC 2.5.1.-
  Function: O-glucose prenyltransferase; part of the 2 gene clusters that mediate the biosynthesis of fusicoccins, diterpene glucosides that display phytohormone-like activity and function as potent activators of plasma membrane H(+)-ATPases in plants by modifying 14-3-3 proteins and cause the plant disease constriction canker (PubMed:22287087, PubMed:22870285). The first step in the pathway is performed by the fusicoccadiene synthase PaFS that possesses both prenyl transferase and terpene cyclase activity, converting isopentenyl diphosphate and dimethylallyl diphosphate into geranylgeranyl diphosphate (GGDP) and successively converting GGDP into fusicocca-2,10(14)-diene, a precursor for fusicoccin H (PubMed:17360612). The second step is the oxidation at the C-8 position by the cytochrome P450 monooxygenase PaP450-2 to yield fusicocca-2,10(14)-diene-8-beta-ol (PubMed:22870285). The cytochrome P450 monooxygenase PaP450-1 then catalyzes the hydroxylation at the C-16 position to produce fusicocca-2,10(14)-diene-8-beta,16-diol (PubMed:22870285). The dioxygenase fc-dox then catalyzes the 16-oxydation of fusicocca-2,10(14)-diene-8-beta,16-diol to yield an aldehyde (8-beta-hydroxyfusicocca-1,10(14)-dien-16-al) (PubMed:21299202, PubMed:22870285). The short-chain dehydrogenase/reductase fc-sdr catalyzes the reduction of the aldehyde to yield fusicocca-1,10(14)-diene-8-beta,16-diol (PubMed:21299202, PubMed:22870285). The next step is the hydroxylation at C-9 performed by the cytochrome P450 monooxygenase PaP450-3 that leads to fusicoccin H aglycon which is glycosylated to fusicoccin H by the O-glycosyltransferase PaGT (PubMed:22870285). Hydroxylation at C-12 by the cytochrome P450 monooxygenase PaP450-4 leads then to the production of fusicoccin Q and is followed by methylation by the O-methyltransferase PaMT to yield fusicoccin P (PubMed:22870285). Fusicoccin P is further converted to fusicoccin J via prenylation by the O-glucose prenyltransferase PaPT (PubMed:22287087). Cytochrome P450 monooxygenase PaP450-5 then performs hydroxylation at C-19 to yield dideacetyl-fusicoccin A which is acetylated to 3'-O-deacetyl-fusicoccin A by the O-acetyltransferase PaAT-2 (PubMed:22870285). Finally, a another acetylation by the O-acetyltransferase PaAT-1 yields fusicoccin A (PubMed:22870285).
  Evidence for the pathway: experimental (PMID:22287087, PMID:22870285)
Member: Alpha-ketoglutarate-dependent dioxygenase fc-dox, gene fc-dox, UniProt E0D7H6, EC 1.14.11.-
  Cofactors: Fe(2+)
  Function: Alpha-ketoglutarate-dependent dioxygenase; part of the 2 gene clusters that mediate the biosynthesis of fusicoccins, diterpene glucosides that display phytohormone-like activity and function as potent activators of plasma membrane H(+)-ATPases in plants by modifying 14-3-3 proteins and cause the plant disease constriction canker (PubMed:21299202, PubMed:22870285). The first step in the pathway is performed by the fusicoccadiene synthase PaFS that possesses both prenyl transferase and terpene cyclase activity, converting isopentenyl diphosphate and dimethylallyl diphosphate into geranylgeranyl diphosphate (GGDP) and successively converting GGDP into fusicocca-2,10(14)-diene, a precursor for fusicoccin H (PubMed:17360612). The second step is the oxidation at the C-8 position by the cytochrome P450 monooxygenase PaP450-2 to yield fusicocca-2,10(14)-diene-8-beta-ol (PubMed:22870285). The cytochrome P450 monooxygenase PaP450-1 then catalyzes the hydroxylation at the C-16 position to produce fusicocca-2,10(14)-diene-8-beta,16-diol (PubMed:22870285). The dioxygenase fc-dox then catalyzes the 16-oxydation of fusicocca-2,10(14)-diene-8-beta,16-diol to yield an aldehyde (8-beta-hydroxyfusicocca-1,10(14)-dien-16-al) (PubMed:21299202, PubMed:22870285). The short-chain dehydrogenase/reductase fc-sdr catalyzes the reduction of the aldehyde to yield fusicocca-1,10(14)-diene-8-beta,16-diol (PubMed:21299202, PubMed:22870285). The next step is the hydroxylation at C-9 performed by the cytochrome P450 monooxygenase PaP450-3 that leads to fusicoccin H aglycon which is glycosylated to fusicoccin H by the O-glycosyltransferase PaGT (PubMed:22870285). Hydroxylation at C-12 by the cytochrome P450 monooxygenase PaP450-4 leads then to the production of fusicoccin Q and is followed by methylation by the O-methyltransferase PaMT to yield fusicoccin P (PubMed:22870285). Fusicoccin P is further converted to fusicoccin J via prenylation by the O-glucose prenyltransferase PaPT (PubMed:22287087). Cytochrome P450 monooxygenase PaP450-5 then performs hydroxylation at C-19 to yield dideacetyl-fusicoccin A which is acetylated to 3'-O-deacetyl-fusicoccin A by the O-acetyltransferase PaAT-2 (PubMed:22870285). Finally, a another acetylation by the O-acetyltransferase PaAT-1 yields fusicoccin A (PubMed:22870285).
  Evidence for the pathway: experimental (PMID:21299202, PMID:22870285)
Member: Short-chain dehydrogenase/reductase, gene fc-sdr, UniProt D7UTD0, EC 1.1.1.-
  Function: Short-chain dehydrogenase/reductase; part of the 2 gene clusters that mediate the biosynthesis of fusicoccins, diterpene glucosides that display phytohormone-like activity and function as potent activators of plasma membrane H(+)-ATPases in plants by modifying 14-3-3 proteins and cause the plant disease constriction canker (PubMed:21299202, PubMed:22870285). The first step in the pathway is performed by the fusicoccadiene synthase PaFS that possesses both prenyl transferase and terpene cyclase activity, converting isopentenyl diphosphate and dimethylallyl diphosphate into geranylgeranyl diphosphate (GGDP) and successively converting GGDP into fusicocca-2,10(14)-diene, a precursor for fusicoccin H (PubMed:17360612). The second step is the oxidation at the C-8 position by the cytochrome P450 monooxygenase PaP450-2 to yield fusicocca-2,10(14)-diene-8-beta-ol (PubMed:22870285). The cytochrome P450 monooxygenase PaP450-1 then catalyzes the hydroxylation at the C-16 position to produce fusicocca-2,10(14)-diene-8-beta,16-diol (PubMed:22870285). The dioxygenase fc-dox then catalyzes the 16-oxydation of fusicocca-2,10(14)-diene-8-beta,16-diol to yield an aldehyde (8-beta-hydroxyfusicocca-1,10(14)-dien-16-al) (PubMed:21299202, PubMed:22870285). The short-chain dehydrogenase/reductase fc-sdr catalyzes the reduction of the aldehyde to yield fusicocca-1,10(14)-diene-8-beta,16-diol (PubMed:21299202, PubMed:22870285). The next step is the hydroxylation at C-9 performed by the cytochrome P450 monooxygenase PaP450-3 that leads to fusicoccin H aglycon which is glycosylated to fusicoccin H by the O-glycosyltransferase PaGT (PubMed:22870285). Hydroxylation at C-12 by the cytochrome P450 monooxygenase PaP450-4 leads then to the production of fusicoccin Q and is followed by methylation by the O-methyltransferase PaMT to yield fusicoccin P (PubMed:22870285). Fusicoccin P is further converted to fusicoccin J via prenylation by the O-glucose prenyltransferase PaPT (PubMed:22287087). Cytochrome P450 monooxygenase PaP450-5 then performs hydroxylation at C-19 to yield dideacetyl-fusicoccin A which is acetylated to 3'-O-deacetyl-fusicoccin A by the O-acetyltransferase PaAT-2 (PubMed:22870285). Finally, a another acetylation by the O-acetyltransferase PaAT-1 yields fusicoccin A (PubMed:22870285).
  Evidence for the pathway: experimental (PMID:21299202, PMID:22870285)

Pathway: Mycotoxin biosynthesis in Diaporthe amygdali (Fusicoccum amygdali).
